Pathway figure: Sites of action for reactive oxygen species in the regulation of the insulin signaling pathway
Paper: Role of Insulin-Induced Reactive Oxygen Species in the Insulin Signaling Pathway. BARRY J. GOLDSTEIN, et al. Antioxid Redox Signal. ;7(7-8):1021-1031. PMC1434604, F1
Possible Homo sapiens genes, matched automatically to the figure's text: PI3, PTEN, GRB2, MTOR

Caption: Potential sites of action for reactive oxygen species in the regulation of the insulin signaling pathway. This simplified scheme shows the major pathways of insulin signaling, involving activation of the receptor tyrosine kinase cascade leading initially to the tyrosine phosphorylation of the receptor and its cellular substrate IRS proteins and Shc (). The steady-state level of tyrosine phosphorylation of these proteins is regulated by PTPases, a family of enzymes that constitute one of the key targets of regulation by reactive oxygen species in the cell. Additional thiol-sensitive regulatory proteins that strongly impact on the insulin action cascade include PTEN, PP2A, and MKP-1. See text for discussion and additional references. GSK3, glycogen synthase kinase 3; PDK, phospholipid-dependent kinase; PKC, protein kinase C.
